Organism: Homo sapiens
Source: CollecTRI2
Regulator class: transcription cofactor
Content: signed links from curated resources and from text mining of abstracts (ExTRI2); counts in brackets are statements of an increase or a decrease

Activated targets (1):
- LHX2 (LIM homeobox 2): ExTRI2; PMID 27697904

Repressed targets (1):
- HEY1 (hes related family bHLH transcription factor with YRPW motif 1): ExTRI2 (0 up, 2 down); PMID 29212240

Targets with no sign in the literature, given a positive sign by the database's default rules (7):
- MMP9 (matrix metallopeptidase 9): ExTRI2; PMID 36473369
- BCL2 (BCL2 apoptosis regulator): ExTRI2; PMID 36473369
- BAX (BCL2 associated X, apoptosis regulator): ExTRI2; PMID 36473369
- CRX (cone-rod homeobox): ExTRI2; PMID 27697904
- SLK (STE20 like kinase): ExTRI2; PMID 25882817
- RAX (retina and anterior neural fold homeobox): ExTRI2; PMID 27697904
- CCND1 (cyclin D1): ExTRI2; PMID 36473369

Regulator: LDB2 (LIM domain binding 2)
